Ligand: ziconotide
Type: peptide, approved drug

Targets:
1. Cav2.1 [Cacna1a] (channel blocker, antagonist; pIC50 6.3; rat; PMID 10938268)
2. Cav2.2 [CACNA1B] (channel blocker, antagonist; pIC50 1.0; human; PMID 11756491)
3. Cav2.2 [Cacna1b] (channel blocker, antagonist; pIC50 7.7-10.3; rat; PMID 10938268, 16844100)